Organism: Homo sapiens

Subunits
E3 ubiquitin-protein ligase CBL (CBL, UniProt P22681), EC 6.3.2.-. Participates in signal transduction in hematopoietic cells. Adapter protein that functions as a negative regulator of many signaling pathways that start from receptors at the cell surface. Acts as an E3 ubiquitin-protein ligase, which accepts ubiquitin from specific E2 ubiquitin-conjugating enzymes, and then transfers it to substrates promoting their degradation by the proteasome. Recognizes activated receptor tyrosine kinases, including PDGFA, EGF and CSF1, and terminates signaling
Linker for activation of T-cells family member 1 (LAT, UniProt O43561). Required for TCR (T-cell antigen receptor)- and pre-TCR- mediated signaling, both in mature T-cells and during their development. Involved in FCGR3 (low affinity immunoglobulin gamma Fc region receptor III)-mediated signaling in natural killer cells and FCER1 (high affinity immunoglobulin epsilon receptor)-mediated signaling in mast cells. Couples activation of these receptors and their associated kinases with distal intracellular events such as mobilization of intracellular calcium stores, PKC activation, MAPK activation or cytoskeletal reorganization through the recruitment of PLCG1, GRB2, GRAP2, and other signaling molecules
1-phosphatidylinositol 4,5-bisphosphate phosphodiesterase gamma-1 (PLCG1, UniProt P19174), EC 3.1.4.11. Mediates the production of the second messenger molecules diacylglycerol (DAG) and inositol 1,4,5-trisphosphate (IP3). Plays an important role in the regulation of intracellular signaling cascades. Becomes activated in response to ligand-mediated activation of receptor-type tyrosine kinases, such as PDGFRA, PDGFRB, FGFR1, FGFR2, FGFR3 and FGFR4. Plays a role in actin reorganization and cell migration.

Enzyme or complex: PLC-gamma-1-LAT-c-CBL complex, OKT3 stimulated